Organism: Escherichia coli str. K-12 substr. MG1655
Source: CollecTF

Activated targets (10):
- ynfE (b1587), putative selenate reductase YnfE: site TTGATATGGATTAA at NC_000913.2:1655980-1655993, Beta-gal reporter assay, DNAse footprinting, EMSA, PMID 19251855
Operon b2202 to b2208
  - napC (b2202), periplasmic nitrate reductase cytochrome c protein: site TTGATCCTGCTACA at NC_000913.2:2301654-2301667, Beta-gal reporter assay, DNAse footprinting, In-vitro transcription, PMID 9696769
  - napB (b2203), periplasmic nitrate reductase cytochrome c550 protein
  - napH (b2204), ferredoxin-type protein NapH
  - napG (b2205), ferredoxin-type protein NapG
  - napA (b2206), periplasmic nitrate reductase subunit NapA
  - napD (b2207), NapA signal peptide-binding chaperone NapD
  - napF (b2208), ferredoxin-type protein: site TTGATCCTGCTACA at NC_000913.2:2301654-2301667, Beta-gal reporter assay, DNAse footprinting, In-vitro transcription, qPCR [quantitative real-time], PMID 16199562
- nrdD (b4238), anaerobic ribonucleoside-triphosphate reductase: site ATCCTTGATGCAAAGCACT at NC_000913.2:4460887-4460905, Beta-gal reporter assay, Consensus search, EMSA, Site directed mutagenesis, PMID 18683632; site TACTTTGAGCTACATCAAA at NC_000913.2:4460918-4460936, Beta-gal reporter assay, Consensus search, EMSA, Site directed mutagenesis, PMID 18683632
- ydhY (b1674), putative 4Fe-4S ferredoxin-like protein YdhY: site TTGATAACGATCAA at NC_000913.2:1752702-1752715, DNAse footprinting, qPCR [quantitative real-time], PMID 18227264

Regulon: FNR regulon
Regulator gene: P0A9E5, DNA-binding transcriptional dual regulator FNR
